Organism: Homo sapiens

Steps, following the curated links (steps without a link are placed after those that make their inputs):

1. SOD1:Zn2+ apoenzyme binds CCS:Zn2+:2xCu1+
Reaction: 2 SOD1:Zn2+ + CCS:Zn2+:2xCu1+ dimer → 2xSOD1:CCS:Zn2+:2xCu1+ dimer
Location: cytosol
Copper chaperone of superoxide dismutase (CCS) transfers a copper(I) atom to a SOD1 monomer that already contains a Zn atom (Culotta et al. 1997, Casareno et al. 1998, Rae et al. 2001, Brown et al. 2004, Banci et al. 2012). The reaction proceeds by a two step mechanism in which SOD1 first forms heterodimers with CCS (Rae et al. 2001, Banci et al. 2012).
Where:
  SOD1:Zn2+ = complex of SOD1, Zn2+
  CCS:Zn2+:2xCu1+ dimer = complex of 2 CCS:Zn2+:2xCu1+
  CCS:Zn2+:2xCu1+ = complex of CCS {L-cystine (cross-link) at 141}, 2 Cu1+, Zn2+
  Cu1+ = copper(1+)
  2xSOD1:CCS:Zn2+:2xCu1+ dimer = complex of 2 SOD1:Zn2+, CCS:Zn2+:2xCu1+ dimer
Evidence (PubMed): 22869735, 16880213, 9295278, 18703498, 15064408, 11018045, 9726962
Next: step 2

2. 2xSOD1:CCS:Zn2+:2xCu1+ dimer dissociates
Reaction: 2xSOD1:CCS:Zn2+:2xCu1+ dimer → 2 CCS:Zn2+:2xCu1+:SOD1:Zn2+
Location: cytosol
Copper chaperone of superoxide dismutase (CCS) transfers a copper(I) atom to a SOD1 monomer that already contains a Zn atom (Culotta et al. 1997, Casareno et al. 1998, Rae et al. 2001, Brown et al. 2004, Banci et al. 2012). The reaction proceeds by a two step mechanism in which SOD1 first forms heterodimers with CCS (Rae et al. 2001, Banci et al. 2012).
Where:
  CCS:Zn2+:2xCu1+:SOD1:Zn2+ = complex of CCS:Zn2+:2xCu1+, SOD1:Zn2+
Evidence (PubMed): 22869735, 16880213, 9295278, 18703498, 15064408, 11018045, 9726962
Next: step 3

3. CCS transfers Cu to SOD1 and oxidizes cysteine residues in SOD1
Reaction: 2 CCS:Zn2+:2xCu1+:SOD1:Zn2+ → CCS:Zn2+:Cu1+ dimer + 2xHC-SOD1:Zn2+:Cu2+ dimer
Location: cytosol
Catalyst: CCS:Zn2+:2xCu1+:SOD1:Zn2+, superoxide dismutase copper chaperone activity (active unit: CCS {L-cystine (cross-link) at 141})
Copper chaperone of superoxide dismutase (CCS) transfers a copper(I) atom to a SOD1 monomer that already contains a Zn atom. After initial heterodimerization between SOD1 and CCS, the copper atom is transferred, intramolecular cysteine disulfide bonds are formed in SOD1, and SOD1 dimerizes (Banci et al. 2012, Casareno et al. 1998, Culotta et al. 1997, Rae et al. 2001, Brown et al. 2004, Carroll et al. 2006, Kawamata and Manfredi 2008). The transfer of copper to SOD1 requires oxygen but it is unknown at which step the oxygen acts (Brown et al. 2004). There is also a CCS-independent, oxygen-independent pathway of maturation of SOD1 (Leitch et al. 2009) whose molecular details and physiological role are not well characterized.
Where:
  CCS:Zn2+:Cu1+ dimer = complex of 2 CCS:Zn2+:Cu1+
  CCS:Zn2+:Cu1+ = complex of CCS {L-cystine (cross-link) at 141}, Cu1+, Zn2+
  2xHC-SOD1:Zn2+:Cu2+ dimer = complex of 2 SOD1 holoenzyme
  SOD1 holoenzyme = complex of 2xHC-SOD1, Cu2+, Zn2+
  2xHC-SOD1: with L-cystine (cross-link) at 57
Evidence (PubMed): 22869735, 16880213, 9295278, 15064408, 18703498, 19542232, 11018045, 9726962
Next: step 4

4. SOD1 catalyzes 2H+ + 2O2.- => O2 + H2O2 (cytosol)
Reaction: 2 O2.- + 2 H+ → O2 + H2O2
Location: cytosol
Catalyst: 2xHC-SOD1:Zn2+:Cu2+ dimer, superoxide dismutase activity (EC 1.15.1.1)
Cu-Zn superoxide dismutase (SOD1), originally known as erythrocuprein, catalyzes the reaction of two molecules of superoxide (O2.-) to yield one molecule of hydrogen peroxide (H2O2) and one molecule of oxygen (O2) (McCord and Fridovich 1969 assayed both bovine and human Cu-Zn superoxide dismutase, the human sample provided by Carrico and Deutsch). Diffusion of hydrogen peroxide, the product of SOD1, across the cytosol is limited (Mishina et al. 2011)
Where:
  O2.- = superoxide
Evidence (PubMed): 20690882, 5389100, 3532102, 7021796
Next: step 6, step 26, step 18, step 5
Leads on, in another pathway, to: Cytosolic H2O2 decarboxylates PYR to acetate

5. PRDX6:GSTP1 catalyzes 2 glutathione, reduced + H2O2 => glutathione, oxidized + 2 H2O
Reaction: 2 GSH + H2O2 → GSSG + 2 H2O
Location: cytosol
Catalyst: PRDX6:GSTP1, glutathione peroxidase activity (EC 1.11.1.9)
Peroxiredoxin 6 (PRDX6) forms a heterodimer with GSTP1 (Pi Glutathione transferase) and catalyzes the reduction of hydrogen peroxide (H2O2) by glutathione to yield oxidized glutathione and water (Ralat et al. 2006, Ralat et al. 2008, Zhou et al. 2013).
Where:
  GSH = glutathionate(1-)
  GSSG = glutathione disulfide(2-)
  PRDX6:GSTP1 = complex of PRDX6, GSTP1
Evidence (PubMed): 23164639, 18358825, 16401067

6. GPX2 catalyzes 2 glutathione, reduced + H2O2 => glutathione, oxidized + 2 H2O
Reaction: 2 GSH + H2O2 → GSSG + 2 H2O
Location: cytosol
Catalyst: GPX2 tetramer, glutathione peroxidase activity (EC 1.11.1.9)
GPX2 (located in the gastrointestinal tract, also called GSHPx-GI, GPX-GI, and GI-GPx), like glutathione peroxidase 1 (GPX1, ubiquitous), reduces one molecule of hydrogen peroxide (H2O2) with two molecules of glutathione to yield one molecule of oxidized glutathione (glutathione disulfide, GSSG) and two molecules of water (Chu et al. 1998).
Where:
  GPX2 tetramer = complex of 4 L-selenocysteine-residue-GPX2
  L-selenocysteine-residue-GPX2: with L-selenocysteine residue at 40
Evidence (PubMed): 8428933

7. ATP7A transfers Cu from ATOX1 to SOD3
Reaction: 4 Zn2+ [Golgi lumen] + 4 SOD3 [Golgi lumen] + 4 ATOX1:Cu1+ [cytosol] + 4 H2O [cytosol] + 4 ATP [cytosol] → SOD3 tetramer [Golgi lumen] + 4 ADP [cytosol] + 4 Pi [cytosol] + 4 ATOX1 [cytosol]
Catalyst: ATP7A [trans-Golgi network membrane], P-type monovalent copper transporter activity (EC 7.2.2.8)
As inferred from mouse, ATP7A (Menke's ATPase, MNK) transports copper from ATOX in the cytosol to SOD3 in the lumen of the trans golgi network. ATP7A and SOD3 directly interact. Mutations in ATP7A cause Menke's disease, a neurodegenerative condition.
Where:
  ATOX1:Cu1+ = complex of ATOX1, Cu1+
  SOD3 tetramer = complex of 4 SOD3:Cu2+:Zn2+
  SOD3:Cu2+:Zn2+ = complex of Zn2+, SOD3, Cu2+
Next: step 8

8. Secretion of SOD3
Reaction: SOD3 tetramer [Golgi lumen] → SOD3 tetramer [extracellular region]
SOD3 is secreted from cells into the extracellular region. Before secretion a portion of SOD3 molecules are cleaved near the C-terminus at glutamate-227 (glutamate-209 in the mature protein) (Olsen et al. 2004, Karlsson et al. 1993). Removal of the C-terminus prevents interaction with the extracellular matrix so cleaved molecules are soluble. Cleaved and uncleaved molecules are believed to be capable of forming mixed tetramers (Sandstrom et al. 1993).
Evidence (PubMed): 8379940, 15044467, 8452552
Next: step 9

9. SOD3 catalyzes 2H+ + 2O2.- => O2 + H2O2 (extracellular)
Reaction: 2 H+ + 2 O2.- → H2O2 + O2
Location: extracellular region
Catalyst: SOD3 tetramer, superoxide dismutase activity (EC 1.15.1.1)
Extracellular Cu-Zn superoxide dismutase (SOD3) catalyzes the reaction of two molecules of superoxide (O2.-) to form one molecule of oxygen (O2) and one molecule of hydrogen peroxide (H2O2) (Marklund et al. 1982, Marklund 1982)
Evidence (PubMed): 6961438, 7172448
Next: step 10

10. GPX3 catalyzes 2 glutathione, reduced + H2O2 => glutathione, oxidized + 2 H2O
Reaction: H2O2 + 2 GSH → 2 H2O + GSSG
Location: extracellular region
Catalyst: GPX3 tetramer, glutathione peroxidase activity (EC 1.11.1.9)
Glutathione peroxidase 3 (GPX3) in plasma reduces hydrogen peroxide (H2O2) with glutathione to yield oxidized glutathione and water (Maddipati and Marnett 1987, Takahashi et al. 1987, Chung et al. 2009, Ottaviano et al. 2009). Glutathione is synthesized in the liver and exported into the plasma.
Where:
  GPX3 tetramer = complex of 4 L-selenoC73-GPX3
  L-selenoC73-GPX3: with L-selenocysteine residue at 73
Evidence (PubMed): 18936159, 19219623, 3619451, 3693360

11. SOD2 catalyzes 2H+ + 2O2.- => O2 + H2O2 (mitochondrial matrix)
Reaction: 2 O2.- + 2 H+ → H2O2 + O2
Location: mitochondrial matrix
Catalyst: SOD2 tetramer, superoxide dismutase activity (EC 1.15.1.1)
Mn superoxide dismutase (SOD2) is located in the mitochondrial matrix where it catalyzes the reaction of two molecules of superoxide (O2-.) to form one molecule of oxygen (O2) and one molecule of hydrogen peroxide (H2O2). Data from mouse liver indicate that respiratory complex I leaks superoxide into the matrix and respiratory complex III leaks superoxide into both the matrix and the intermembrane space (Muller et al. 2004). Because of its negative charge superoxide is unable to cross membranes, however hydrogen peroxide, a product of SOD2, is released from mitochondria to the cytosol in proportion to the proton potential (inferred from rat heart mitochondria in Boveris et al. 2006, Korshunov et al. 1997).
Where:
  SOD2 tetramer = complex of 4 SOD2:Mn2+
  SOD2:Mn2+ = complex of SOD2, Mn2+
Evidence (PubMed): 2071038, 9369223, 1668270, 11912930, 8663465, 16615992, 15317809, 7021796
Next: step 14, step 12, step 19
Leads on, in another pathway, to: Mitochondrial H2O2 decarboxylates PYR to acetate

12. PRDX3,5 catalyze TXN2 reduced + H2O2 => TXN2 oxidized + 2H2O
Reaction: H2O2 + TXN2 → 2xHC-TXN2 + 2 H2O
Location: mitochondrial matrix
Catalyst: PRDX3,5, thioredoxin peroxidase activity (EC 1.11.1)
Peroxiredoxin 3 (PRDX3) and PRDX5 in the mitochondrial matrix reduce hydrogen peroxide (H2O2) with thioredoxin to yield oxidized thioredoxin and water (Yamashita et al. 1999, Knoops et al. 1999, Cao et al. 2007, Nagy et al. 2011). Reduced PRDX5 is a monomer (Declercq et al. 2001) and oxidized PRDX5 is a dimer (Evrard et al. 2004) therefore the enzyme may cycle between states.
Where:
  2xHC-TXN2: with L-cystine (cross-link) at 90
  PRDX3,5 = any of PRDX3 dodecamer, PRDX5-1
  PRDX3 dodecamer = complex of 6 PRDX3 dimer
  PRDX3 dimer = complex of 2 PRDX3
Evidence (PubMed): 21385867, 17707404, 11518528, 10521424, 15046979, 10514471
Next: step 13

13. TXNRD2 catalyzes the reduction of TXN2 by NADPH
Reaction: NADPH + 2xHC-TXN2 + H+ → NADP+ + TXN2
Location: mitochondrial matrix
Catalyst: TXNRD2 dimer, thioredoxin-disulfide reductase (NADPH) activity (EC 1.8.1.9)
Thioredoxin reductase 2 (TXNRD2) in the mitochondrial matrix regenerates reduced thioredoxin (TXN) by reacting oxidized thioredoxin with NADPH (Gasdaska et al. 1999, Cao et al. 2007).
Where:
  TXNRD2 dimer = complex of 2 TXNRD2 holoenzyme
  TXNRD2 holoenzyme = complex of TXNRD2, FAD
Evidence (PubMed): 17707404, 9923614
Next: step 29, step 12

14. GPX1 catalyzes 2 glutathione, reduced + H2O2 => glutathione, oxidized + 2 H2O
Reaction: H2O2 + 2 GSH → 2 H2O + GSSG
Location: mitochondrial matrix
Catalyst: GPX1 tetramer, glutathione peroxidase activity (EC 1.11.1.9)
Glutathione peroxidase 1 (GPX1) located in the mitochondrial matrix (Bera et al. 2014) uses glutathione to reduce hydrogen peroxide (H2O2) to yield oxidized glutathione and water (Legault et al. 2000, Li et al. 2000, Faucher et al. 2003, Lu et al. 2012). As inferred from rat mitochondria, GPX1 is the major determinant of steady-state hydrogen peroxide levels (Antunes et al. 2002).
Where:
  GPX1 tetramer = complex of 4 L-selenoC49-GPX1
  L-selenoC49-GPX1: with L-selenocysteine residue at 49
Evidence (PubMed): 12829378, 10833429, 25047527, 12398934, 10919671, 23152058
Next: step 15

15. GSR catalyzes glutathione (oxidized) + NADPH + H+ => 2 glutathione (reduced) + NADP+
Reaction: NADPH + GSSG + H+ → NADP+ + 2 GSH
Location: mitochondrial matrix
Catalyst: GSR dimer, glutathione-disulfide reductase (NADPH) activity (EC 1.8.1.7)
Glutathione reductase (GSR) in the mitochondrial matrix regenerates reduced glutathione from oxidized glutathione and NADPH (Berkholz et al. 2008).
Where:
  GSR dimer = complex of 2 GSR holoenzyme
  GSR holoenzyme = complex of GSR-1, FAD
Evidence (PubMed): 18638483

16. glutathione disulfide + NADPH + H(+) => 2 glutathione + NADP(+)
Reaction: NADPH + GSSG + H+ → 2 GSH + NADP+
Location: cytosol
Catalyst: 2xGSR-2:2xFAD, glutathione-disulfide reductase (NADPH) activity (EC 1.8.1.7)
Cytosolic glutathione reductase catalyzes the reaction of glutathione (oxidized) and NADPH + H+ to form two molecules of glutathione (reduced) and NADP+ (Scott et al. 1963, Loos et al. 1976). Deficiency of glutathione reductase can cause hemolytic anemia.
Where:
  2xGSR-2:2xFAD = complex of 2 GSR-2, 2 FAD(3-)
Evidence (PubMed): 14086726, 947404
Follows, from another pathway: G6PD multimers dehydrogenate G6P; PGD decarboxylates 6-phospho-D-gluconate; (protein)-disulfide + 2 glutathione => (protein)-dithiol + glutathione disulfide; GSTO dimers reduce DeHA to AscH-
Next: step 18

17. GPX5,6 reduce H2O2 to H2O
Reaction: 2 H2O2 + 2 GSH → 2 H2O + GSSG
Location: extracellular region
Catalyst: GPX5, (GPX6), glutathione peroxidase activity (EC 1.11.1.9)
Epididymal secretory glutathione peroxidase (GPX5), a secreted and selenium-independent isoform of glutathione peroxidases, is present in very low levels in human sperm ejaculate. GPX5 has the potential to reduce hydrogen peroxide (H2O2) using glutathione (GSH), based on activity observed in rat and pig forms of the enzyme but its role in human epidydimis is unknown (Hall et al. 1998). Glutathione peroxidase 6 (GPX6) is thought to have peroxidase activity based on sequence similarity to GPX5.
Where:
  GPX5, (GPX6) = any of GPX5, GPX6
Evidence (PubMed): 9639555

18. 2 glutathione, reduced + H2O2 => glutathione, oxidized + 2 H2O
Reaction: 2 GSH + H2O2 → GSSG + 2 H2O
Location: cytosol
Catalyst: GPX1 tetramer, glutathione peroxidase activity (EC 1.11.1.9)
Cytosolic glutathione peroxidase (GPX1) tetramer catalyzes the reaction of reduced glutathione and hydrogen peroxide to form reduced glutathione and water (Chu et al. 1993).
Evidence (PubMed): 3457020, 8428933, 20070187, 807573
Follows, from another pathway: XDH oxidizes hypoxanthine to form xanthine; XDH oxidizes xanthine to form urate

19. H2O2 diffuses from the mitochondrial matrix to the cytosol
Reaction: H2O2 [mitochondrial matrix] → H2O2 [cytosol]
Catalyst: AQP8 tetramer [mitochondrial inner membrane], channel activity
As inferred from rat heart mitochondria, hydrogen peroxide is released from mitochondria at a rate that is dependent on the membrane potential. Knockdown of Aquaporin-8 (AQP8) in human cells indicates that hydrogen peroxide is able to transit through the water channel of AQP8 located in the inner mitochodrial membrane (Marchissio et al. 2012). The resulting level of cytosolic hydrogen peroxide is hypothesized to signal the state of the mitochondria to regulatory molecules in the cytosol and nucleus (reviewed in Antico Arciuch et al. 2012).
Where:
  AQP8 tetramer = complex of 4 AQP8
Evidence (PubMed): 22910329, 21967640, 22493009

20. NOX2 generates superoxide from oxygen
Reaction: NADPH + 2 O2 → 2 O2.- + H+ + NADP+
Location: cytosol
Catalyst: NOX2 complex [phagocytic vesicle membrane], superoxide-generating NAD(P)H oxidase activity (EC 1.6.3)
Macrophage NOX2 is a membrane complex that generates superoxide anions by reduction of oxygen with NADPH (Babior 1999, Dinauer et al. 1991).
Where:
  NOX2 complex = complex of NCF1, NCF2, Cytochrome b-245, NCF4
  Cytochrome b-245 = complex of ferroheme, CYBB, CYBA, FAD(3-)
  ferroheme = ferroheme b(2-)
Evidence (PubMed): 1763037, 10029572
Next: step 21

21. Superoxide and nitric oxide react to peroxynitrite
Reaction: NO + O2.- → ONOO-
Location: cytosol
Nitric oxide and superoxide rapidly combine to form peroxynitrite (Pryor & Squadrito 1995).
Where:
  NO = nitric oxide
  ONOO- = peroxynitrite
Evidence (PubMed): 7762673, 8396550, 20194496
Follows, from another pathway: Nitric Oxide Synthase (NOS) produces Nitric Oxide (NO)
Next: step 27
Leads on, in another pathway, to: Peroxynitrite enters the bacterium

22. SOD1:Zn2+ apoenzyme binds CCS:Cu1+ (mitochondrial)
Reaction: 2 SOD1:Zn2+ + CCS:Cu1+ dimer → 2 CCS:SOD1 dimer
Location: mitochondrial intermembrane space
As inferred from the cytosolic reaction and from the mouse mitochondrial reaction, Copper chaperone of superoxide dismutase (CCS) transfers a copper(I) atom to a SOD1 monomer that already contains a Zn atom. The reaction proceeds by a two step mechanism in which SOD1 first forms heterodimers with CCS. The amounts of CCS and SOD1 in the intermembrane space appear to be regulated by the concentration of oxygen. Mutations in SOD1 are responsible for familial amyotrophic lateral sclerosis (fALS) and cause unregulated localization and aggregation of SOD1 in the intermembrane space (reviewed in Kawamata and Manfredi 2010).
Where:
  CCS:Cu1+ dimer = complex of 2 CCS:Zn2+:2Cu1+
  CCS:Zn2+:2Cu1+ = complex of CCS {L-cystine (cross-link) at 141}, 2 Cu1+, Zn2+
  CCS:SOD1 dimer = complex of CCS:Zn2+:2Cu1+, SOD1:Zn2+
Evidence (PubMed): 20367259
Next: step 23

23. CCS transfers Cu to SOD1 (mitochondrial)
Reaction: 2 CCS:SOD1 dimer → CCS dimer + SOD1 dimer
Location: mitochondrial intermembrane space
As inferred from the cytosolic reaction and from the mitochondrial reaction in mouse, Copper chaperone of superoxide dismutase (CCS) transfers a copper(I) atom to a SOD1 monomer that already contains a Zn atom. After initial heterodimerization between SOD1 and CCS, the copper atom is transferred, intramolecular cysteine disulfide bonds are formed in SOD1, and SOD1 dimerizes.
Where:
  CCS dimer = complex of 2 CCS:Zn2+:Cu1+
  SOD1 dimer = complex of 2 SOD1:Zn2+:Cu2+
  SOD1:Zn2+:Cu2+ = complex of Cu2+, 2xHC-SOD1, Zn2+
Next: step 24

24. SOD1 catalyzes 2H+ + O2.- => O2 + H2O2 (mitochondrial intermembrane space)
Reaction: 2 O2- + 2 H+ → O2 + H2O2
Location: mitochondrial intermembrane space
Catalyst: SOD1 dimer, superoxide dismutase activity (EC 1.15.1.1)
A portion of SOD1 is located in the mitochondrial intermembrane space (IMS) where it catalyzes the formation of oxygen (O2) and hydrogen peroxide (H2O2) from superoxide (O2.-) (He et al. 2011, Higgins et al. 2002, inferred from rat in Okado-Matsumoto and Fridovich 2001).
Where:
  O2- = superoxide
Evidence (PubMed): 11886899, 11507097, 21393238

25. Regeneration of active (reduced) Thioredoxin
Reaction: 2xHC-TXN + NADPH + H+ → TXN + NADP+
Location: cytosol
Catalyst: 2xTXNRD1:2xFAD, thioredoxin-disulfide reductase (NADPH) activity (EC 1.8.1.9)
Cytosolic thioredoxin reductase catalyzes the reaction of thioredoxin, oxidized and NADPH + H+ to form thioredoxin, reduced and NADP+ (Urig et al. 2006).
Where:
  2xHC-TXN: with L-cystine (cross-link) at 32
  2xTXNRD1:2xFAD = complex of 2 FAD(3-), 2 TXNRD1
Evidence (PubMed): 16750198
Next: step 27, step 26
Leads on, in another pathway, to: NDP + reduced thioredoxin => dNDP + oxidized thioredoxin + H2O; PRDX1 overoxidizes

26. PRDX1,2,5 catalyze TXN reduced + H2O2 => TXN oxidized + 2H2O
Reaction: TXN + H2O2 → 2xHC-TXN + 2 H2O
Location: cytosol
Catalyst: PRDX1,2,5, thioredoxin peroxidase activity (EC 1.11.1)
Peroxiredoxin 1 (PRDX1), PRDX2, and PRDX5 in the cytosol reduce hydrogen peroxide (H2O2) with thioredoxin yielding oxidized thioredoxin and water (Yamashita et al. 1999, Lee et al. 2007, Nagy et al. 2011).
Where:
  PRDX1,2,5 = any of PRDX1 dimer, PRDX2 dimer, PRDX5
  PRDX1 dimer = complex of 2 PRDX1
  PRDX2 dimer = complex of 2 PRDX2
Evidence (PubMed): 21385867, 17519234, 10514471
Leads on, in another pathway, to: PRDX1 overoxidizes

27. PRDX5 reduces peroxynitrite to nitrite using TXN
Reaction: ONOO- + TXN → 2xHC-TXN + Nitrite + H2O
Location: cytosol
Catalyst: PRDX5, thioredoxin peroxidase activity (EC 1.11.1)
Peroxiredoxin 5 (PRDX5) very efficiently reduces peroxynitrite using thioredoxin to yield nitrite (NO2-), water, and oxidized thioredoxin (Dubuisson et al. 2004). The N-terminal cysteine (Cys 47) of PRDX5 attacks the O-O peroxide bond of peroxynitrite.
Evidence (PubMed): 15280035

28. Superoxide and nitric oxide react to form peroxynitrite in mitochondria
Reaction: O2.- + NO → ONOO-
Location: mitochondrial matrix
Superoxide and nitric oxide react to form peroxynitrite within mitochondria (Huie and Padmaja 1993, Packer et al. 1996, reviewed in Radi et al. 2002).
Evidence (PubMed): 8396550, 20194496, 8908362, 12446202
Next: step 29

29. PRDX5 reduces peroxynitrite to nitrite using TXN2
Reaction: TXN2 + ONOO- → Nitrite + 2xHC-TXN2 + H2O
Location: mitochondrial matrix
Catalyst: PRDX5-1, thioredoxin peroxidase activity (EC 1.11.1)
Peroxiredoxin 5 (PRDX5) very efficiently reduces peroxynitrite using TXN2 in mitochodria to yield nitrite (NO2-), water, and oxidized TXN2 (Dubuisson et al. 2004). The N-terminal cysteine (Cys 47) of PRDX5 attacks the O-O peroxide bond of peroxynitrite.
Evidence (PubMed): 15280035, 12446202

30. GPX7,8 catalyze peroxidation of P4HB (PDI)
Reaction: P4HB + H2O2 → 2 H2O + HC53,56-P4HB
Location: endoplasmic reticulum lumen
Catalyst: ERO1L:GPX7,8, peroxidase activity (active unit: GPX7,8) (EC 1.11.1.7)
Glutathione peroxidase 7 (GPX7) and GPX8 are atypical glutathione peroxidases that catalyze the peroxidation of protein disulfide isomerases, such as PDI (P4HB) (Nguyen et al. 2011 and inferred from mouse in Bosello-Travain et al. 2013). GPX7 and GPX8 are each able to form heterodimers with the sulfhydryl oxidase ERO1alpha (ERO1L) in the endoplasmic reticulum lumen. It is hypothesized that GPX7 and GPX8 use hydrogen peroxide produced by ERO1L.
Where:
  HC53,56-P4HB: with L-cystine (cross-link) at 53
  ERO1L:GPX7,8 = complex of GPX7,8, ERO1L (ERO1A)
  GPX7,8 = any of GPX7, GPX8
Evidence (PubMed): 21215271, 23454490

31. Superoxide reduces cytochrome c
Reaction: O2- [mitochondrial intermembrane space] + Cytochrome c-Fe3+ (CYCS) [mitochondrial inner membrane] → O2 [mitochondrial intermembrane space] + Cytochrome c-Fe2+ (CYCS) [mitochondrial inner membrane]
Superoxide can reduce cytochrome c in the intermembrane space (Wegerich et al. 2013, and inferred from other mammals in Butler et al. 1975, Koppenol et al. 1976, Butler et al. 1982). Superoxide has been shown in rat and mouse mitochondria to be released into the intermembrane space by the complex III of the respiratory chain (Han et al. 2001, Muller et al. 2004).
Where:
  Cytochrome c-Fe3+ (CYCS): with heme-bis-L-cysteine at 15, heme-bis-L-cysteine at 18
  Cytochrome c-Fe2+ (CYCS): with heme-bis-L-cysteine at 15, heme-bis-L-cysteine at 18
Evidence (PubMed): 23455484, 6286671, 10982, 60, 11139407, 15317809

32. NOX4, NOX5 reduce O2 to O2.-
Reaction: NADPH + 2 O2 → 2 O2.- + H+ + NADP+
Location: cytosol
Catalyst: NOX4, NOX5 [endoplasmic reticulum membrane], superoxide-generating NAD(P)H oxidase activity (EC 1.6.3)
NADPH oxidases 4 and 5 (NOX4, 5) are ER membrane-bound proteins that generates superoxide (O2.-) in endothelial cells (BelAiba et al. 2007). NOX4 functions in association with cytochrome b heterodimer (CYBA:CYBB) on the ER (and nuclear) membrane (Martyn et al. 2006).
Where:
  NOX4, NOX5 = any of NOX5, NOX4:CYBA:CYBB
  NOX4:CYBA:CYBB = complex of CYBB, NOX4, CYBA
Evidence (PubMed): 17275676, 15927447

33. 2 H2O2 => O2 + 2 H2O
Reaction: 2 H2O2 → 2 H2O + O2
Location: peroxisomal matrix
Catalyst: CAT tetramer, catalase activity (EC 1.11.1.6)
Hydrogen peroxide is generated in the course of peroxisomal fatty acid oxidation and purine catabolism, and is rapidly converted to water and molecular oxygen by the enzyme catalase. This enzyme is widely distributed in the body, but is especially abundant in liver, kidney, and red blood cells.
Where:
  CAT tetramer = complex of 4 catalase holoenzyme monomer
  catalase holoenzyme monomer = complex of heme, NADPH, CAT
  heme = ferroheme b(2-)
Evidence (PubMed): 1999334, 10656833
Follows, from another pathway: XDH oxidizes hypoxanthine to form xanthine; XDH oxidizes xanthine to form urate; glycine + O2 => glyoxylate + H2O2 + NH4+; glycolate + O2 => glyoxylate + H2O2; Conversion of glyoxylate to oxalate

34. NUDT2 hydrolyses GP4G to GTP, GMP
Reaction: GP4G + H2O → GMP + GTP
Location: mitochondrial matrix
Catalyst: NUDT2, bis(5'-nucleosyl)-tetraphosphatase (asymmetrical) activity (EC 3.6.1.17)
Bis(5'-nucleosyl)-tetraphosphatase (asymmetrical) (NUDT2) mediates the asymmetrical hydrolysis of P(1),P(4)-bis(5'-guanosyl) tetraphosphate (GP4G) to yield AMP and ATP. GP4G is implicated in the regulation of cellular responses to stress and its hydrolysis could serve as a mechanism by which homeostasis is maintained by preventing its build-up (Thorne et al. 1995, Swarbrick et al. 2005).
Where:
  GP4G = P(1),P(4)-bis(5'-guanosyl) tetraphosphate
  GMP = guanosine 5'-monophosphate(2-)
Evidence (PubMed): 7487923, 15596429

Genes (37): AQP8, ATOX1, ATP7A, CAT, CCS, CYBA, CYBB, CYCS, ERO1A, GPX1, GPX2, GPX3, GPX5, GPX6, GPX7, GPX8, GSR, GSTP1, NCF1, NCF2, NCF4, NOX4, NOX5, NUDT2, P4HB, PRDX1, PRDX2, PRDX3, PRDX5, PRDX6, SOD1, SOD2, SOD3, TXN, TXN2, TXNRD1, TXNRD2

Pathway: Detoxification of Reactive Oxygen Species
Reactome R-HSA-3299685; GO: cellular response to oxidative stress (GO:0034599)

Parent pathway: Cellular response to chemical stress

Reactive oxygen species such as superoxide (O2.-), peroxides (ROOR), singlet oxygen, peroxynitrite (ONOO-), and hydroxyl radical (OH.) are generated by cellular processes such as respiration (reviewed in Murphy 2009, Brand 2010) and redox enzymes and are required for signaling yet they are damaging due to their high reactivity (reviewed in Imlay 2008, Buettner 2011, Kavdia 2011, Birben et al. 2012, Ray et al. 2012). Aerobic cells have defenses that detoxify reactive oxygen species by converting them to less reactive products. Superoxide dismutases convert superoxide to hydrogen peroxide and oxygen (reviewed in Fukai and Ushio-Fukai 2011). Catalase and peroxidases then convert hydrogen peroxide to water.
Humans contain 3 superoxide dismutases: SOD1 is located in the cytosol and mitochondrial intermembrane space, SOD2 is located in the mitochondrial matrix, and SOD3 is located in the extracellular region. Superoxide, a negative ion, is unable to easily cross membranes and tends to remain in the compartment where it was produced. Hydrogen peroxide, one of the products of superoxide dismutase, is able to diffuse across membranes and pass through aquaporin channels. In most cells the primary source of hydrogen peroxide is mitochondria and, once in the cytosol, hydrogen peroxide serves as a signaling molecule to regulate redox-sensitive proteins such as transcription factors, kinases, phosphatases, ion channels, and others (reviewed in Veal and Day 2011, Ray et al. 2012). Hydrogen peroxide is decomposed to water by catalase, decomposed to water plus oxidized thioredoxin by peroxiredoxins, and decomposed to water plus oxidized glutathione by glutathione peroxidases (Presnell et al. 2013).
Evidence (PubMed): 21375475, 19061483, 22286106, 23268465, 23469953, 21453242, 21473702, 20064600, 22196163